Organism: Homo sapiens
Type: enzyme
EC: 3.1.3.-
Location: Cytoplasm (Probable)
General function: Involved in pantothenate kinase activity
Specific function: Plays a role in the physiological regulation of the intracellular CoA concentration (By similarity).
Domains: DUF89 (PF01937), Fumble (PF03630)

## Reactions
reaction R03018 (experimental data)
reaction R02971 (experimental data)
reaction R04391 (experimental data)

## Pathways
coenzyme A biosynthesis; Pantothenate and CoA biosynthesis (map00770)

## Associated metabolites
Pantothenic acid; Adenosine triphosphate; D-4'-Phosphopantothenate; 4'-Phosphopantothenoylcysteine; ADP; Pantetheine 4'-phosphate; Pantetheine; D-Pantothenoyl-L-cysteine

## Gene Ontology
Biological process: coenzyme A biosynthetic process
Cellular component: cytoplasm
Function: adenyl nucleotide binding; catalytic activity; binding; transferase activity; transferase activity, transferring phosphorus-containing groups; kinase activity; pantothenate kinase activity; nucleoside binding; atp binding; adenyl ribonucleotide binding; purine nucleoside binding
Molecular function: pantothenate kinase activity; ATP binding
Process: coenzyme a biosynthetic process; coenzyme biosynthetic process; coenzyme metabolic process; cofactor metabolic process; cellular metabolic process; metabolic process

## References
PMID 14702039, PMID 15489334, PMID 16710414, PMID 19413330, PMID 17974005, PMID 16959974, PMID 11479594

Protein: Pantothenate kinase 4 (gene PANK4, UniProt Q9NVE7, HMDBP01024, locus 1p36.32); also called Pantothenic acid kinase 4, hPanK4